Organism: Pseudomonas aeruginosa PAO1
Source: Abasy Atlas
Method: natural decomposition of the regulatory network into locally independent modules

Genes:
- gpuA: 3-guanidinopropionase
- gpuP: 3-guanidinopropionate transporter
- gpuR: transcriptional activator GpuR

Regulatory module: Module M18: positive regulation of hydrolase activity
Enriched processes: positive regulation of hydrolase activity (GO:0051345, q = 3.8e-02)
